HMGN2 (Homo sapiens): relations recorded in Comparative Toxicogenomics Database
This database curates links between chemicals and genes. Its gene-to-gene pairs are inferred by rule, often only because both genes are linked to the same chemical, so the cited papers may not show a direct effect.

HMGN2 has its expression controlled by INS [PMID 28628672]; NAT10 [PMID 35877022].
HMGN2 has its state changed by AQP7 [PMID 11972053, 32406909]; AQP9 [PMID 11972053, 19341753, 32406909]; AS3MT [PMID 28537708, 32406909]; CTSL [PMID 23968587, 32406909]; GSTO1 [PMID 16930657, 32406909]; OGA; PNP [PMID 12928150, 19248796, 32406909]; SLCO1B1 [PMID 16479312, 32406909].
HMGN2 is affected by 1,1,1-Trichloro-2-(o-chlorophenyl)-2-(p-chlorophenyl)ethane [PMID 19371625]; 2,3-dimethoxynaphthalene-1,4-dione [PMID 17547211]; 3-isobutyl-1-methyl-7H-xanthine [PMID 28628672]; 4,4'-sulfonyldiphenol [PMID 28628672, 34186270]; 4-hydroxyphenyl retinamide [PMID 16671099, 28973697]; 5-aza-2'-deoxycytidine [PMID 23300844]; Arsenic Trioxide [PMID 17547211, 20458559]; Bisphenol B [PMID 34186270]; CGP 52608 [PMID 28238834]; Lactic Acid [PMID 30851411]; Mercury [PMID 17547211]; Resveratrol [PMID 19371625]; aristolochic acid A [PMID 33212167]; arsenite(3-) [PMID 32406909]; atrazine [PMID 22378314, 29505797, 36841081]; benzo[a]pyrene [PMID 27901495, 33278487]; bis(2-chloroethyl) sulfide [PMID 25102026]; bisphenol A [PMID 19371625, 30903817, 33221593, 34186270]; bisphenol F [PMID 34186270]; cadmium atom [PMID 35301059]; carmustine [PMID 15980968]; chromium atom [PMID 17547211]; cisplatin [PMID 23300844]; copper(II) sulfate [PMID 19549813]; dexamethasone [PMID 28628672].
HMGN2 is affected by diallyl trisulfide [PMID 34995734]; diazinon [PMID 22964155]; doxorubicin [PMID 29803840]; enzyme inhibitor [PMID 23301498]; genistein [PMID 18847459, 19371625]; gold molecular entity [PMID 34973136]; indometacin [PMID 28628672]; lead(0) [PMID 28903495]; leflunomide [PMID 28988120]; paracetamol [PMID 22230336]; polychlorobiphenyl [PMID 21334430]; potassium dichromate [PMID 17547211, 23718831]; propanal [PMID 26079696]; sodium arsenite [PMID 28589171, 34032870]; sunitinib [PMID 31533062]; temozolomide [PMID 31758290]; tris(2-butoxyethyl) phosphate [PMID 29024780]; valproic acid [PMID 29154799]; zearalenone [PMID 19371625].
HMGN2 is in a complex with G3BP1; RORA.